# Acbd7, acyl-CoA binding domain containing 7 (Rattus norvegicus)

Lipid-related gene in the LIPID MAPS Proteome Database (LMP013432). Gene ID 361277. UniProt D3ZB36.

Synonyms: RGD1564164;
Alternate names: acyl-CoA-binding domain-containing protein 7; acyl-Coenzyme A binding domain containing 7;
Map Location: 17q12.3
Similarity: Contains ACB (acyl-CoA-binding) domain
GO function: fatty-acyl-CoA binding (IEA)
Domains: Acyl-CoA-binding protein, ACBP; FERM/acyl-CoA-binding protein, 3-helical bundle